# ACVR1B+BMPR1B+BMPR2
Organism: Homo sapiens
Identifier: complex of O00238_P36896_Q13873

Regulation collected from pathway and interaction resources:
BMP15+GDF9 complex acts on ACVR1B+BMPR1B+BMPR2 [ICELLNET; PMID 23382188]
Signalling regulators without a cited paper, each acts on ACVR1B+BMPR1B+BMPR2: BMP15+GDF2 [CellPhoneDB]

Intercellular roles and location: cell surface, extracellular, plasma membrane, plasma membrane transmembrane, receptor, transmembrane